cardiolipin and phosphatidylethanolamine biosynthesis (Xanthomonas)

Organisms with evidence: Escherichia coli str. K-12 substr. MG1655, Bacillus subtilis, Triticum aestivum, Homo sapiens, Xanthomonas campestris pv. campestris str. 8004, Arabidopsis thaliana
Source: MetaCyc
The source copy stores no step order; order and directions below are inferred from shared metabolites.

Reactions in order:
1. a CDP-diacylglycerol + L-serine => CMP + a 3-sn-phosphatidyl-L-serine + H+ (EC 2.7.8.8; PHOSPHASERSYN-RXN)
   enzyme: phosphatidylserine synthase [Escherichia coli], encoded by pssA (b2585); activated by Triton X-100, phosphatidylglycerolphosphate (1-palmitoyl, 2-oleoyl), a cardiolipin; located in cytosol, inner membrane (sensu Gram-negative Bacteria)
   enzyme: CDP-diacylglycerol:L-serine O-phophatidyltransferase, gene not recorded (protein phosphatidylserine synthase)
   enzyme: phosphatidylserine synthase [Bacillus subtilis], encoded by pssA (BSU02270); activated by Mn2+ (allosteric); located in plasma membrane (sensu Gram-positive Bacteria)
   enzyme: CDP-diacylglycerol:L-serine O-phophatidyltransferase [Triticum aestivum], encoded by PSS1
2. a 3-sn-phosphatidyl-L-serine + H+ => an L-1-phosphatidylethanolamine + CO2 (EC 4.1.1.65; PHOSPHASERDECARB-RXN)
   enzyme: phosphatidylserine decarboxylase, encoded by PSD2, PSD3, PSD1
   enzyme: phosphatidylserine decarboxylase, gene not recorded (protein phosphatidylserine decarboxylase, β subunit + phosphatidylserine decarboxylase, α subunit); cofactors: a pyruvoyl cofactor; inhibited by cyanoborohydride, hydroxylamine, hydrazine, borohydride
   enzyme: phosphatidylserine decarboxylase [Homo sapiens], encoded by PISD
   enzyme: phosphatidylserine decarboxylase [Escherichia coli], encoded by psd
3. a CDP-diacylglycerol + ethanolamine => an L-1-phosphatidylethanolamine + CMP + H+ (RXN-15544)
   enzyme: phosphatidylethanolamine synthase [Xanthomonas campestris pv. campestris str. 8004], encoded by xc_0186 (Q8PE06)
4. a CDP-diacylglycerol + an L-1-phosphatidyl-sn-glycerol => a cardiolipin + CMP + H+ (EC 2.7.8.41; RXN-8141)
   enzyme: cardiolipin synthase [Xanthomonas campestris pv. campestris str. 8004], encoded by xc_0186 (Q8PE06)
   enzyme: cardiolipin synthase [Arabidopsis thaliana], encoded by AT4G04870 (At4g04870); cofactors: Mn2+; inhibited by Triton X-100; located in mitochondrion

Genes (9): pssA, PSS1, PISD, PSD2, PSD3, PSD1, psd, xc_0186, AT4G04870

Identifier: PWY-7509
Pathway class: Cardiolipin Biosynthesis; Phosphatidylethanolamine Biosynthesis
Sub-pathways: phosphatidylserine and phosphatidylethanolamine biosynthesis I
Linked pathways: a CDP-diacylglycerol -> CDP-diacylglycerol biosynthesis I
Expected taxonomic range: Bacteria
Key reactions: phosphatidylethanolamine synthase
